Organisms with evidence: Glycine max, Arabidopsis thaliana
Source: PlantCyc 17.0

Steps:
1. 5 H+ [in] + NADH [in] + a ubiquinone <=> 4 H+ [out] + NAD+ [in] + a ubiquinol (EC 7.1.1.2)
   enzyme: NADH-ubiquinone oxidoreductase [Arabidopsis thaliana], encoded by AT5G37510 + AT5G08530 + AT2G20360 + AT4G02580 + AT1G79010 + AT5G11770 + AT5G67590 + AT2G33220 + AT3G03100 + AT3G12260 + AT2G02050 + AT4G16450 + AT2G47690 + AT3G08610 + AT5G52840 + ATMG00070 + AT1G49140 + ATMG00510 + ATMG00060 + ATMG00665 + ATMG00513 + AT5G66510 + AT1G47260 + AT3G48680 + AT5G63510 + AT3G57785 + AT2G42310 + AT2G27730 + AT2G31490 + AT4G20150; evidence: PMID 12837548. Note: Complex I is the internal NADH dehydrogenase responsible for the oxidation of NADH and reduction of ubiquinone. NADH may be derived from sources such as the TCA cycle, oxidation of pyruvate by pyruvate dehydrogenase or oxidation of glycine in green leaf mitochondria by glycine decarboxylase. The site of NADH oxidation faces the matrix of the mitochondrial membrane, therefore only matrix NADH is oxidized. Complex I is composed of phospholipids and polypeptides. As many as 30 polypeptides may be present with only a few participating in the redox reactions of the respiratory chain. Complex I contains a non-covalently bound flavin mononucleotide, a conserved set of five iron-sulfur (Fe-S) center proteins which in combination contain eight to nine Fe-S centers and possibly an internal ubiquinone. The iron is acid-labile, unlike the tetrapyrrole-bound Fe in cytochromes. Iron-sulfur centers are able to transfer only electrons through the oxidation/reduction of Fe2+/ Fe3+, respectively. As electrons pass through complex I, protons are translocated from the matrix to the intermembrane space. The H+/e- ratio is probably 2. A set of subunits encoded in the mitochondrial genome of eukaryotes (NAD proteins) forms a hydrophobic core in the complex. The remaining nuclear-encoded subunits consist of both peripheral, more hydrophilic components as well as a number of hydrophobic proteins from the membrane portion of the complex.
   enzyme: NADH ubiquinone oxidoreductase [Chlamydomonas reinhardtii], encoded by CHLREDRAFT_164272 + CHLREDRAFT_184222 + CHLREDRAFT_196834 + CHLREDRAFT_59411 + CHLREDRAFT_145512 + CHLREDRAFT_194458 + CHLREDRAFT_162765 + CHLREDRAFT_57090 + CHLREDRAFT_127639 + CHLREDRAFT_54440 + CHLREDRAFT_149240 + CHLREDRAFT_132151 + CHLREDRAFT_77311 + CHREPMP06 + CHREPMP03 + CHREPMP02 + CHREPMP05 + CHREPMP07 + GIO2-529. Note: Complex I (rotenone-sensitive NADH:ubiquinone oxidoreductase) is the largest membrane-bound multisubunit complex of the mitochondrial respiratory chain. With an apparent molecular mass between 959 kD and 1000 kD, the Chlamydomonas enzyme comprises 42 proteins.
   enzyme: NADH:ubiquinone reductase (H+-translocating) [Chlamydomonas reinhardtii], encoded by nda2; located in thylakoid membrane; evidence: PMID 19056727. Note: About this Enzyme Found in the thylakoid membranes of algal chloroplasts this NAD(P)H dehydrogenase mediates non-photochemical plastoquinone (PQ) reduction using stromal pyridine nucleotide (NADH or NADPH) electron donors. Non-photochemical reduction of PQ's occurs during starch fermentation under anaerobic conditions and promotes electron flow around PSI. Subsequent to this step, electrons are transferred to ferrodoxin and a Fe-hydrogenase, promoting H2 production. The enzyme contains noncovalently bound FMN as a flavin cofactor and preferentially uses NADH as the electron donor.
   enzyme: NADH:ubiquinone oxidoreductase (Complex I) 22 kDA subunit,mitochondrial [Chlamydomonas reinhardtii], encoded by NUOP3 (CHLREDRAFT_182226); evidence: PMID 17932292, 15710684, 15450959. Note: NADH:ubiquinone oxidoreductase (Complex I) 22 kDA subunit,mitochondrial, similar to At3g07480 gene product; unknown evolutionary origin MapMan: 9.1.2 mitochondrial electron transport / ATP synthesis.NADH-DH.localisation not clear
2. 2 ubiquinol + dioxygen [in] => 2 ubiquinone + 2 H2O [in] (EC 1.10.3.11)
   enzyme: ubiquinone oxidase [Sauromatum venosum], encoded by AOX1
   enzyme: alternative oxidase [Arabidopsis thaliana], encoded by AOX1a (AT3G22370); evidence: PMID 16457775, 15642340, 12215444, 11216842
3. a ubiquinone + succinate [in] => a ubiquinol + fumarate [in] (EC 1.3.5.1)
   enzyme: succinate dehydrogenase (ubiquinone) [Arabidopsis thaliana], encoded by SDH2-3 (AT5G65165), SDH2-1 (AT3G27380), SDH4 (AT2G46505.1)
   enzyme: succinate:ubiquinone oxidoreductase [Arabidopsis thaliana], encoded by AT5G66760 + AT5G40650 + SDH3-2 (AT4G32210) + SDH4 (AT2G46505.1) + AT2G46390; located in mitochondrial inner membrane; evidence: PMID 15604729, 12374303. Note: In mitochondria, succinate is oxidized by the membrane-bound enzyme succinate dehydrogenase (complex II). This enzyme complex is composed of flavin adenine dinucleotide and iron-sulfur proteins. This complex which is not involved in the translocation of protons from the mitochondrial matrix to the intermembrane space, ultimately reduces ubiquinone into ubiquinol. The complex contains two major subcomplexes, the larger, water-soluble, complex contains two subunits: Fp and Ip. The Fp (flavor-iron-sulfur protein) subunit covalently binds FAD and has two iron-sulfur proteins of 2Fe-2S configuration called S1 and S2. The Ip subunit contains an iron-sulfur protein of 4Fe-4S configuration called S3. The other subcomplex is hydrophobic and consists of two small polypeptides. Electrons are transferred from FADH2 through S1, S2, S3 to ubiquinone. Complex II is tightly regulated and exists as an inactive form stabilized by binding of oxaloacetate. Incubation with either ATP or ubiquinol activates the enzyme. The inhibitor-binding site as well as the catalytic active site (succinate dehydrogenation) is contained in the larger subcomplex.
   enzyme: succinate dehydrogenase [Arabidopsis thaliana], encoded by SDH3-2 (AT4G32210), SDH1-2 (AT2G18450)
   enzyme: succinate dehydrogenase [Vigna radiata], gene not recorded; inhibited by malonate (competitive), chlorosuccinate (competitive), glyoxylate (competitive), hydrogen carbonate (competitive), glycolate (competitive), oxaloacetate (competitive), acetoacetate (competitive), methylsuccinate (competitive), maleate (competitive), formate (competitive); evidence: PMID 16662722. Note: An enzyme with succinate dehydrogenase activity was isolated and purified from the mitochondria of 3- to 4-day-old dark-grown Mung bean hypocotyls. The enzyme is part of a complex, the composition of which was not precisely determined.
   enzyme: succinate dehydrogenase [Arabidopsis thaliana], encoded by SDH3-1 (AT5G09600); evidence: PMID 15604729. Note: This is predicted to encode subunit 3-1 of the mitochondrial complex II that plays a role in the respiratory chain. This subunit may contribute to the succinate dehydrogenase activity of the complex when it is part of it

Genes (62): AT5G37510, AT5G08530, AT2G20360, AT4G02580, AT1G79010, AT5G11770, AT5G67590, AT2G33220, AT3G03100, AT3G12260, AT2G02050, AT4G16450, AT2G47690, AT3G08610, AT5G52840, ATMG00070, AT1G49140, ATMG00510, ATMG00060, ATMG00665, ATMG00513, AT5G66510, AT1G47260, AT3G48680, AT5G63510, AT3G57785, AT2G42310, AT2G27730, AT2G31490, AT4G20150, CHLREDRAFT_164272, CHLREDRAFT_184222, CHLREDRAFT_196834, CHLREDRAFT_59411, CHLREDRAFT_145512, CHLREDRAFT_194458, CHLREDRAFT_162765, CHLREDRAFT_57090, CHLREDRAFT_127639, CHLREDRAFT_54440, CHLREDRAFT_149240, CHLREDRAFT_132151, CHLREDRAFT_77311, CHREPMP06, CHREPMP03, CHREPMP02, CHREPMP05, CHREPMP07, GIO2-529, nda2, NUOP3, AOX1, AOX1a, SDH2-3, AT5G66760, AT5G40650, SDH3-2, SDH4, AT2G46390, SDH2-1, SDH3-1, SDH1-2

This is the pathway aerobic respiration III (alternative oxidase pathway)

Identifier: PWY-4302
Pathway class: Aerobic Respiration; Electron Transfer Chains
Expected taxonomic range: Euglenozoa; Fungi; Viridiplantae; Bacteria
References: PMID 20097793, 7581322, 15012279

Summary:
The alternative terminal oxidase pathway is found in the mitochondrial respiratory chain of plants (also known as the electron transport chain, or ETC), as well as some fungi and protists [PMID 9349280, 9426242, 12228600, 10981696, 11405094], but is absent from animal mitochondria. Unlike the cytochrome respiratory pathway (see aerobic respiration I (cytochrome c)), the alternative pathway is not coupled to synthesis of ATP and is not inhibited by cyanide. It is however inhibited by substituted hydroxamic acids such as salicylhydroxamic acid (SHAM) and n-propyl-gallate. Alternative oxidase (AOX) activity was first described as oxygen consumption in the presence of cyanide from the study of lily pollen and was later found in high levels in the thermogenic inflorescences of the unusual group of plants belonging to the family Araceae. In this family AOX allows rapid, uncoupled respiration, leading to a characteristic heating of the inflorescence. This process, also known as thermogenesis, uses the heat produced during flowering to volatize a compound that attracts pollinating insects. In other, more typical plant species, AOX activity has been proposed to be involved in response to oxidative stress. There, AOX would be used to minimize the formation of reactive oxygen species by preventing the overreduction of the ETC. The pathway has drawn special interest as a target for anti-parasite therapeutics since it was shown to play a key role in the respiration of the trypanosome, better known as the causative agent of African sleeping sickness [PMID 7581322]. The alternative pathway branches from the cytochrome pathway in the inner mitochondrial membrane at the ubiquinone pool and passes electrons to a single terminal oxidase, the alternative oxidase. This protein reduces molecular oxygen to water in a single four-electron transfer step. The electron transport through the alternative oxidase from ubiquinone to water does not contribute to the transmembrane potential and wastes two of the three coupling sites that are part of the cytochrome pathway. Some energy production is nevertheless achieved through the phosphorylating potential of NADH dehydrogenase (complex I) [PMID 15012279]. Note: The existence of this pathway in poplar has been computationally predicted. A preliminary review by a curator, based on various criteria, indicates that the pathway might be relevant in poplar. Nevertheless, the existence of this pathway in poplar has not been experimentally verified. For more information on the pathway please refer to the corresponding PlantCyc pathway linked to this page.
